Possible Homo sapiens genes, matched automatically to the figure's text: TACR2, EDNRA, GNA14, EDNRB, PTGFR, AVPR1A

Caption: (A) Dysfunctional subpathway (path:04020_1) of calcium signaling pathway in CESC. The vertex in the subnetwork represents a gene, and green and purple colors in the vertex represent the proportion of the gene’s differential expression scores and differential methylation scores between cancer samples and normal samples; orange colors represent the proportion of the influence of CNV on gene expression. (B) Annotation of genes in path:04020_1 to the original calcium signaling pathway in KEGG. Genes are marked with red, and the light-yellow circle corresponds to path:04020_1.
Paper: Identification of Cancer Dysfunctional Subpathways by Integrating DNA Methylation, Copy Number Variation, and Gene-Expression Data. Siyao Liu, et al. Front Genet. 2019;10:441. PMC6529853, FIGURE 5
Pathway figure: Dysfunctional subpathway (path:04020_1) of calcium signaling pathway in CESC
